Molecular effects of caloric restriction
When stem cells grow old: phenotypes and mechanisms of stem cell aging. Michael B. Schultz, et al. Development. 2016 Jan 1;143(1):3-14. PMC4725211, F2

The molecular effects of caloric restriction. Caloric restriction causes reduced levels of insulin, IGF and amino acids, and increased levels of NAD+ and AMP. These changes are sensed by the insulin-IGF signaling (IIS) pathway, target of rapamycin (TOR), sirtuins and AMP kinase (AMPK), resulting in enhanced DNA repair, stability of the epigenome, stress resistance, oxidative metabolism and ultimately, longevity. All of these signals, sensors and responses regulate stem cell behavior. Green arrows represent interactions that promote longevity and related phenotypes, and red arrows are interactions that suppress these phenotypes.
